# hsa-miR-21-5p (part 1 of 2)

Organism: Homo sapiens
Source: miRTarBase
Content: experimentally tested microRNA to target interactions; genes are those of the organism named

Repressed targets with strong evidence (145):
- CBX4 (chromobox 4): Luciferase reporter assay, Western blot; PMID 25327529
- MTAP (methylthioadenosine phosphorylase): Western blot, Northern blot, qRT-PCR, Luciferase reporter assay (site AUUGACUUCAAGAUAAUAAGCUG); PMID 19013014
- SOX5 (SRY-box transcription factor 5): Western blot, Northern blot, qRT-PCR, Luciferase reporter assay (site AUCAACAACAAGAGAUUGAAAUAAGCUA); PMID 19013014
- SOCS1 (suppressor of cytokine signaling 1): Luciferase reporter assay, qRT-PCR, Western blot; PMID 27811366
- SETD2 (SET domain containing 2, histone lysine methyltransferase): ChIP-seq, Luciferase reporter assay; PMID 24983504
- BASP1 (brain abundant membrane attached signal protein 1): Luciferase reporter assay, Quantitative proteomic approach; Luciferase reporter assay, Quantitative proteomic approach, Other; PMID 19253296, 11829576, 18829576
- TNFRSF10B (TNF receptor superfamily member 10b): Luciferase reporter assay (site TTGGCATTATTTTTATAAGCTG); PMID 25118289
- PLOD3 (procollagen-lysine,2-oxoglutarate 5-dioxygenase 3): Luciferase reporter assay, Quantitative proteomic approach; Luciferase reporter assay, Quantitative proteomic approach, Other; PMID 19253296, 19342589
- MSLN (mesothelin): Luciferase reporter assay; PMID 28125734
- CCL20 (C-C motif chemokine ligand 20): ELISA, Immunofluorescence, Luciferase reporter assay (site UAAUACUAAUUUUCCAUAAGCUA, UAAUACUAAUUUUCCCGUCUACA); PMID 22001440
- PLAT (plasminogen activator, tissue type): Luciferase reporter assay, Microarray, qRT-PCR (site AUAGGCU); PMID 21131358
- ANP32A (acidic nuclear phosphoprotein 32 family member A): Luciferase reporter assay, qRT-PCR, Western blot (site GAGGGAGAAGAUGAUGACUA, GAGGGAGAAGAUGACUCGAG); PMID 21317927
- SERPINB5 (serpin family B member 5): Luciferase reporter assay, Western blot (site GUAAAGUUGGUUGGAUAAGCUA); Luciferase reporter assay; Reporter assay;Western blot;qRT-PCR; Reporter assay; Immunoprecipitaion, Luciferase reporter assay, Microarray, qRT-PCR, Western blot (site 5'UGUAAAGUUGGUUGGAUAAGCUA3', 5'TGTAAAGTTGGTTGGGGGGCGGC3'); ChIP-seq, Immunohistochemistry, Luciferase reporter assay, qRT-PCR, Western blot; Luciferase reporter assay, Western blot, Reporter assay;Western blot;qRT-PCR, Reporter assay, Other, Immunoprecipitaion, Microarray, qRT-PCR; PMID 18270520, 19253296, 21636785, 20693317, 26296971, 27409165, 19342589, 19815577, 19935707
- WWC2 (WW and C2 domain containing 2): Microarray, luciferasereporterassay, westernblotting, qrt-pcr; PMID 32623387
- PCBP1 (poly(rC) binding protein 1): Luciferase reporter assay (site UCCAUAUUUAGUUUUAUAAGCUU); Quantitative proteomic approach, Luciferase reporter assay, Other, microarray; PMID 22316494, 32170623
- RHOB (ras homolog family member B): Luciferase reporter assay, qRT-PCR, Western blot (site UACAUAAAAGUUCUAUAAGCUG, UACAUAAAAGUUCCGAUGU); Luciferase reporter assay, qRT-PCR, Western blot (site UUACAUAAAAGUUCUAUAAGCUG, UUACAUAAAAGUUCUGCGCGCUG); Luciferase reporter assay, qRT-PCR, Western blot (site UACAUAAAAGUUCUAUAAGCUG); qRT-PCR, Western blot; PMID 20460403, 21347332, 21872591, 23313253
- DUSP10 (dual specificity phosphatase 10): Luciferase reporter assay, qRT-PCR, Western blot (site UCCCCCUUUUCCUUUUAAGCUA, UCCCCCUUUUCCUUUGGGGGGG); PMID 22387553
- TICAM2 (TIR domain containing adaptor molecule 2): Luciferase reporter assay, Western blot; PMID 25327529
- RPS7 (ribosomal protein S7): Microarray, Western blot; PMID 17968323
- FMOD (fibromodulin): Western blot; PMID 19906824
- LRRFIP1 (LRR binding FLII interacting protein 1): semi-qRT-PCR, Luciferase reporter assay, Western blot (site UUAAAAUGUACAUUAUAACCUG, UUAAAAUGUACAUUUAUUCGAG); Immunohistochemistry, Western blot; semi-qRT-PCR, Luciferase reporter assay, Western blot, Other, Immunohistochemistry; PMID 19559015, 24690174, 19253296, 19342589
- RTN4 (reticulon 4): Luciferase reporter assay, Quantitative proteomic approach (site UAGUUCCAAAGCACAUAAGCUA); Luciferase reporter assay, Quantitative proteomic approach, Other, HITS-CLIP; PMID 19253296, 19342589
- DAXX (death domain associated protein): Luciferase reporter assay, qRT-PCR, Western blot (site GAGGAAGGGAUGGACUAAGCUAA); PMID 18829576
- TIMP3 (TIMP metallopeptidase inhibitor 3): Luciferase reporter assay, Western blot, qRT-PCR, Reporter assay;Western blot;qRT-PCR;Microarray;Other (site GCGAUGUCAGAGGGCGGUUUUGAGCUUUCUAUAAGCUA, UACCCACAUGGGGACAUAAGCUA); qRT-PCR, Luciferase reporter assay, Western blot (site GUUUUUGAGCUUUCAAUAAGCUA); Luciferase reporter assay, Western blot; Immunofluorescence, Immunohistochemistry, In situ hybridization, qRT-PCR, Western blot; Luciferase reporter assay, Western blot, qRT-PCR, Reporter assay;Western blot;qRT-PCR;Microarray;Other, Other, Immunofluorescence, Immunohistochemistry, In situ hybridization (site UACCCACAUGGGGACAUAAGCUA); Luciferase reporter assay, Western blot, qRT-PCR, Reporter assay;Western blot;qRT-PCR;Microarray;Other, Other, Immunofluorescence, Immunohistochemistry, In situ hybridization; Luciferase reporter assay, Western blotting, qRT-PCR, Immunofluorescence (site ACCCACAUGGGGACAUAAGCUA); PMID 18591254, 20346171, 21820586, 23504349, 24574341, 33942238, 32306499, 19935707, 34900532
- DOCK7 (dedicator of cytokinesis 7): Immunoblot, Luciferase reporter assay, qRT-PCR; PMID 22158624
- ISCU (iron-sulfur cluster assembly enzyme): Immunoblot, Immunohistochemistry, Luciferase reporter assay, qRT-PCR, Western blot (site GUCCCACAGUUUGAAAUAAGCUA, GUCUCACAGUUUGAAGCCGCGAG); PMID 20480266
- TPM1 (tropomyosin 1): Luciferase reporter assay, Western blot, Western blot;qRT-PCR (site TCAAATAAACACTGTGTAAGCT); Luciferase reporter assay; Luciferase reporter assay (site TCAAATAAACACTGTGTAAGCT, tcaaataaacactgtcattcga); Luciferase reporter assay, Western blot, Other, Microarray, Western blot;qRT-PCR; PMID 17363372, 18270520, 19253296, 21817107, 19935707, 20130964, 19342589, 20026422
- ERBB2 (erb-b2 receptor tyrosine kinase 2): qRT-PCR, Western blot; PMID 19419954
- ICAM1 (intercellular adhesion molecule 1): Luciferase reporter assay, Microarray, qRT-PCR (site AUAGGCU); PMID 21131358
- FOXO3 (forkhead box O3): Luciferase reporter assay, Western blotting, qRT-PCR, Immunoprecipitaion (IP) (site cugauuuuuuaaauAUAAGCUu); PMID 34786052
- IL12A (interleukin 12A): Luciferase reporter assay, Western blot; Luciferase reporter assay, qRT-PCR, Western blot (site AUAAGCU); PMID 25327529, 27571873
- FBXO11 (F-box protein 11): Luciferase reporter assay (site AUAAGCUG, GAAUUCUG); PMID 25589783
- BTG2 (BTG anti-proliferation factor 2): semi-qRT-PCR, GFP reporter assay, Western blot, Luciferase reporter assay (site AGUAGUAGUAUGUUUGUAAGCUAU, AGUAGUAGUAUGUUUGUUACGUAU); Western blot; Luciferase reporter assay, qRT-PCR, Western blot (site GUAGUAGUAUGUUUGUAAGCUAU, GUAGUAGUAUGUUUGUACAUCAU); qRT-PCR, Western blot; semi-qRT-PCR, GFP reporter assay, Western blot, Luciferase reporter assay, Other, Sequencing, Microarray, qRT-PCR; Luciferase reporter assay, Western blotting, qRT-PCR (site aaauaaguaaguuugUAAGCUAu); PMID 19546886, 23857284, 24821435, 23446999, 20026422, 35870960
- ANKRD46 (ankyrin repeat domain 46): Immunoblot, Immunohistochemistry, Luciferase reporter assay, Microarray, qRT-PCR, Western blot (site AAAAACUCAGUUCUAUAAGCUA, AAAAACUCAGUUCUAGCCGCUA); PMID 21219636
- SOCS6 (suppressor of cytokine signaling 6): Luciferase reporter assay, qRT-PCR, Western blot; PMID 27811366
- MAP2K3 (mitogen-activated protein kinase kinase 3): Immunohistochemistry, Luciferase reporter assay, Western blot (site TGCTCACCCACACCATAAGCTA, TGCTCACCCACACCTGAGATCA); PMID 24112539
- CDK6 (cyclin dependent kinase 6): Other, Sequencing, luciferasereporterassay, westernblotting, qrt-pcr (site AGACUAAGCCCCCAAAUAAGCUG); Other, Sequencing, luciferasereporterassay, westernblotting, qrt-pcr; PMID 32355747, 17991735
- YOD1 (YOD1 deubiquitinase): qRT-PCR, Western blot; PMID 22227207
- BMPR2 (bone morphogenetic protein receptor type 2): Luciferase reporter assay, qRT-PCR, Western blot (site ACAAAUAAGCUUUCUUGUAAGCUC, AAUACAUUUUUAUUGGUAAGCUU); Luciferase reporter assay, qRT-PCR (site AAUGGACAGGAGAAACAUAAGCUA); qRT-PCR, Western blot; Luciferase reporter assay, qRT-PCR, Western blot, Other, Microarray; PMID 19578724, 18829576, 22227207, 11829576, 17991735
- ARHGAP24 (Rho GTPase activating protein 24): Luciferase reporter assay, Western blotting, Microarray, qRT-PCR, Immunohistochemistry (IHC), In situ hybridization (site CCCUUGCACUUAACAUAAGCUA); PMID 35812178
- STRN (striatin): Luciferase reporter assay, Western blotting, qRT-PCR (site AAATTCAGGGTATGGATAAGCTA); PMID 32297634
- PCGF2 (polycomb group ring finger 2): qRT-PCR, Western blot; PMID 27542229
- UBE2N (ubiquitin conjugating enzyme E2 N): Luciferase reporter assay, Western blot; PMID 25327529
- SIRT2 (sirtuin 2): Western blot; PMID 24161395
- TGFBI (transforming growth factor beta induced): Luciferase reporter assay, Western blot (site AGAAAUGGCAUCAUUAUAAGCUA); PMID 19136465
- TGIF1 (TGFB induced factor homeobox 1): Western blot; PMID 19906824
- NCAPG (non-SMC condensin I complex subunit G): Luciferase reporter assay, Quantitative proteomic approach (site GUCUUAGAAACAUAAUAAGCUA); Luciferase reporter assay, Quantitative proteomic approach, Other; PMID 19253296, 19342589
- RASA1 (RAS p21 protein activator 1): Luciferase reporter assay, qRT-PCR, Western blot; Luciferase reporter assay, Western blot (site UGCCAGCAACCUUGUAAGCUAU, UGCCAGCAACCUUGAGACAUUU); PMID 25663768, 27876571
- SLC16A10 (solute carrier family 16 member 10): Luciferase reporter assay, Western blotting, qRT-PCR (site CUUUCCUGCUGUUAAAUAAGCUA); PMID 38750066
- RHO (rhodopsin): qRT-PCR, Western blot; PMID 23446999
- SPRY2 (sprouty RTK signaling antagonist 2): Luciferase reporter assay; Luciferase reporter assay, qRT-PCR (site ATAAGCTA, CTCGAGCG); Luciferase reporter assay (site gaaatcgaatacgttatgtacccagtg); qRT-PCR, Western blot; Luciferase reporter assay, qRT-PCR, Other, Western blot; Luciferase reporter assay, Western blotting, qRT-PCR, Immunoprecipitaion (IP) (site gaccCAUGUAUUGCAUAAGCUa); PMID 18508928, 21278789, 23239100, 25728247, 19935707, 33116513, 34786052
- EGLN1 (egl-9 family hypoxia inducible factor 1): Luciferase reporter assay; PMID 27030384
- ABCB1 (ATP binding cassette subfamily B member 1): Flow, qRT-PCR, Western blot; PMID 27040946
- EIF4A2 (eukaryotic translation initiation factor 4A2): Immunoblot, Immunohistochemistry, Luciferase reporter assay, Microarray, qRT-PCR, Western blot (site GCGACGUUAGUCGUGAGCUC, GCGACGUUAGGCGUGAUCUC); PMID 21219636
- SOX17 (SRY-box transcription factor 17): Luciferase reporter assay, Western blotting, Immunohistochemistry (IHC), qRT-PCR; PMID 32236579
- OXTR (oxytocin receptor): Luciferase reporter assay; PMID 26273428
- TOPORS (TOP1 binding arginine/serine rich protein, E3 ubiquitin ligase): Luciferase reporter assay, qRT-PCR (site UUCUGGAAAUGUGUUAUAAGCUA); Luciferase reporter assay, qRT-PCR, Other, Microarray; PMID 18829576, 11829576
- IRAK1 (interleukin 1 receptor associated kinase 1): Chip, ELISA, Flow cytometry, Luciferase reporter assay, QRTPCR, Western blot; PMID 23633945
- PDCD4 (programmed cell death 4): Luciferase reporter assay, Westren blot, Reporter assay (site AGUGGAAUAUUCUAUAAGCUA); Western blot; Luciferase reporter assay, Western blot, Reporter assay (site UGGAAUAUUAAUAAGCUA); Luciferase reporter assay, Western blot (site GAATATTCTAATAAGCTA, GAATATTCTAATATCGTA); qRT-PCR, Western blot; Luciferase reporter assay, Western blot, Reporter assay;Other, Reporter assay (site AGUGGAAUAUUCUAAUAAGCUA); Western blot, Northern blot, qRT-PCR, Luciferase reporter assay (site GGAAUAUUCUAAUAAGCUA); Luciferase reporter assay, qRT-PCR, Western blot; qRT-PCR, Luciferase reporter assay, Western blot (site AAGUGGAAUAUUCUAAUAAGCUA, AAGUGGAAUAUUCUAUAGCUACU); Luciferase reporter assay; Luciferase reporter assay, qRT-PCR, Western blot (site TTCTTAAGTGGAATATTCTAATAAGCTACCTTT); Immunohistochemistry, qRT-PCR, Western blot; GFP reporter assay, Northern blot, qRT-PCR, Western blot, ASO assay; Luciferase reporter assay, qRT-PCR, Quantitative proteomic approach (site AGUGGAAUAUUCUAAUAAGCUA); Luciferase reporter assay, qRT-PCR, Western blot (site AGUGGAAUAUUCUAAUAAGCUA); Luciferase reporter assay, qRT-PCR (site GUGGAAUAUUCUAAUAAGCUA); Immunoblot, Immunofluorescence, Luciferase reporter assay, qRT-PCR (site AGUGGAAUAUUCUAAUAAGCUA); Luciferase reporter assay (site AGUGGAAUAUUCUAUAAGCUA); Luciferase reporter assay, Western blot; Reporter assay; Flow, Luciferase reporter assay, qRT-PCR, Western blot; Flow, qRT-PCR, Western blot; Immunofluorescence, Immunohistochemistry, qRT-PCR, Western blot; Immunohistochemistry, Western blot; qRT-PCR, Western blot (site 5'AAGUGGAAUAUUCUAAUAAGCUA3'); Immunohistochemistry, Luciferase reporter assay, qRT-PCR, Western blot (site TCTAATAAGCTA); Luciferase reporter assay, Western blot (site AGUGGAAUAUUCUAAAGCUA, AGUGGAAUAUUCUACAGUUAAA); FACS, Luciferase reporter assay, qRT-PCR, Western blot; ChIP-seq, Immunofluorescence, Immunohistochemistry, Luciferase reporter assay, qRT-PCR, Western blot; Luciferase reporter assay, Western blot (site AUAAGCUA); Luciferase reporter assay, Westren blot, Western blot, qRT-PCR, Northern blot, Immunohistochemistry, GFP reporter assay, ASO assay, Quantitative proteomic approach, Immunoblot, Immunofluorescence, Microarray, Reporter assay, Reporter assay;Other, Other, Sequencing, Flow, In situ hybridization, PAR-CLIP, FACS; Luciferase reporter assay, Westren blot, Western blot, qRT-PCR, Northern blot, Immunohistochemistry, GFP reporter assay, ASO assay, Quantitative proteomic approach, Immunoblot, Immunofluorescence, Microarray, Reporter assay, Reporter assay;Other, Other, Sequencing, Flow, In situ hybridization, PAR-CLIP, FACS (site AAGUGGAAUAUUCUAAUAAGCUA); Luciferase reporter assay, Westren blot, Western blot, qRT-PCR, Northern blot, Immunohistochemistry, GFP reporter assay, ASO assay, Quantitative proteomic approach, Immunoblot, Immunofluorescence, Microarray, Reporter assay, Reporter assay;Other, Other, Sequencing, Flow, In situ hybridization, PAR-CLIP, FACS (site GUGUGGGGUGUUCUGAUAAGCUA); Western blotting, qRT-PCR; PMID 17968323, 19672202, 19509156, 18372920, 19682430, 19906824, 18270520, 19013014, 18850008, 20143188, 19836969, 19419954 and 43 more
- E2F1 (E2F transcription factor 1): qRT-PCR, Western blot; PMID 19906824
- NTF3 (neurotrophin 3): Luciferase reporter assay, qRT-PCR; PMID 22019057
- MSH6 (mutS homolog 6): Luciferase reporter assay, Northern blot, qRT-PCR, Western blot (site ACAACAUUAUGAUCUAAUAAACUU); PMID 21078976
- GDF5 (growth differentiation factor 5): Luciferase reporter assay, qRT-PCR, Western blot; PMID 24577233
- SOX2 (SRY-box transcription factor 2): Immunofluorescence, Luciferase reporter assay, qRT-PCR, Western blot; PMID 26558781
- IL1B (interleukin 1 beta): Luciferase reporter assay, Microarray, qRT-PCR (site AUAAGCU); PMID 21131358
- RASGRP1 (RAS guanyl releasing protein 1): qRT-PCR, Luciferase reporter assay, Western blot (site UAAUACUAUUUAGAAAUTTCGAA, UAAUACUAUUUAGAAAUAAGCUA); qRT-PCR, Luciferase reporter assay, Western blot, Other, Microarray, HITS-CLIP; PMID 20483747, 19264808
- TGFBR3 (transforming growth factor beta receptor 3): Luciferase reporter assay, qRT-PCR (site CACUUUGCAGCUAAAAUAAGCUC); Luciferase reporter assay, qRT-PCR, Other, Microarray; PMID 18829576, 19342589
- CLU (clusterin): Luciferase reporter assay; PMID 24327270
- TP53BP2 (tumor protein p53 binding protein 2): Luciferase reporter assay, qRT-PCR (site UACAUAUGUUUGAAAUAUUGAAACUAAGCUAC); PMID 18829576
- VHL (von Hippel-Lindau tumor suppressor): Immunofluorescence, Immunohistochemistry, Immunoprecipitaion, Luciferase reporter assay, qRT-PCR, Western blot (site ucuAUGUUAGU-----AUAAGCUu); PMID 24012640
- ACAT1 (acetyl-CoA acetyltransferase 1): Western blotting, qRT-PCR, ELISA (site UCAGCUUAUAUUCAGAUAAGCUG); PMID 34985712
- JMY (junction mediating and regulatory protein, p53 cofactor): Luciferase reporter assay, qRT-PCR (site CUUGUAAUGGCCAGUUAAGCUAG); PMID 18829576
- HNRNPK (heterogeneous nuclear ribonucleoprotein K): Luciferase reporter assay, qRT-PCR (site AUAUUCAUGCUUAUAAUAAGCUG); Luciferase reporter assay, qRT-PCR, Other; PMID 18829576, 18591254, 19253296, 19342589
- DERL1 (derlin 1): Luciferase reporter assay, Quantitative proteomic approach; Luciferase reporter assay, Quantitative proteomic approach, Other, Microarray; PMID 19253296, 18384814
- APAF1 (apoptotic peptidase activating factor 1): Luciferase reporter assay, qRT-PCR, Western blot (site UCAGAUGUAUUUUAGAUAAGCUA); Luciferase reporter assay, qRT-PCR, Western blot (site GACATGGAAACTGAAGAAGTTG, GACATGGAAACTGAAGAAAAGG); Luciferase reporter assay, qRT-PCR, Western blot, Other, Microarray; PMID 18829576, 27021436, 17991735
- NFIB (nuclear factor I B): Luciferase reporter assay, qRT-PCR, Western blot (site UUAAUAUUUGCAUGAUAAGCUA); Luciferase reporter assay, qRT-PCR, Western blot, Other; PMID 18384814, 18850008, 19013014, 19935707, 19276261, 19264808
- TM9SF3 (transmembrane 9 superfamily member 3): Luciferase reporter assay; Luciferase reporter assay, Other; PMID 19253296, 19342589
- SATB1 (SATB homeobox 1): qRT-PCR, Western blot; PMID 22227207
- HPGD (15-hydroxyprostaglandin dehydrogenase): In situ hybridization, Luciferase reporter assay, qRT-PCR, Western blot; PMID 24699315
- WWP1 (WW domain containing E3 ubiquitin protein ligase 1): qRT-PCR, Western blot; PMID 22227207
- MT-CO2 (mitochondrially encoded cytochrome c oxidase II): Flow, qRT-PCR, Western blot; PMID 26604791
- EGFR (epidermal growth factor receptor): Luciferase reporter assay, Microarray, Western blot; Western blot;Other; Luciferase reporter assay, Microarray, Western blot, Western blot;Other, qrt-pcr; PMID 20864407, 20048743, 34208765
- STAT3 (signal transducer and activator of transcription 3): Western blot;Other; Western blot (site CACUCUUCAGUACAUAAUAAGCUU, AUAAGGUGGUUUAUAAGCUG); PMID 20048743, 26549725
- DDAH1 (dimethylarginine dimethylaminohydrolase 1): Luciferase reporter assay, qRT-PCR, Western blot (site UCUUGAUCAGUCAGAUAAGCUU); qRT-PCR, Western blot; PMID 26455824, 26741162
- VEGFA (vascular endothelial growth factor A): Western blot;qRT-PCR; PMID 21544242
- PSMD9 (proteasome 26S subunit, non-ATPase 9): Flow, qRT-PCR, Western blot; PMID 26500453
- BCL2 (BCL2 apoptosis regulator): Luciferase reporter assay; Luciferase reporter assay, Western blot (site AGGAAAGTATTTTTTTAAGCTAC); Luciferase reporter assay (site UUUUAAGCUACCA); Western blot; Western blot;Other; ChIP-seq, Immunofluorescence, Western blot; Luciferase reporter assay, Western blot; Luciferase reporter assay, Western blot, qRT-PCR, Western blot;Other, Other, ChIP-seq, Immunofluorescence; PMID 17072344, 21376256, 22710123, 21468550, 20048743, 24606718, 25327529, 21826097, 17478730, 34209741
- COL4A1 (collagen type IV alpha 1 chain): Luciferase reporter assay, qRT-PCR; PMID 22573493
- HMGB1 (high mobility group box 1): Luciferase reporter assay, Western blot; PMID 25327529
- MEF2C (myocyte enhancer factor 2C): Immunofluorescence, In situ hybridization, Luciferase reporter assay (site uaaacagaaaugcugagAUAAGCUu, uaaacagaaaugcugagAUUUCGAu); PMID 21170291
- BCL6 (BCL6 transcription repressor): Luciferase reporter assay (site TTACAGGAA, TTGAATTCA); PMID 23416424
- MSH2 (mutS homolog 2): Luciferase reporter assay, Northern blot, qRT-PCR, Western blot (site GAAUGAAGGUAAUAUUGAUAAGCUAU); Luciferase reporter assay, qRT-PCR, Western blot (site UGAAGGUAAUAUUGAUAAGCUA, UGAAGGUAAUAUUGAUCCGCUA); Immunoblot, Luciferase reporter assay (site AUAAGCUA, CGGAUCCA); Luciferase reporter assay, qRT-PCR, Western blot (site ugAAGGUAAUAUUGAUAAGCUa, gggcUAUCAACUUAAUAAGAUa); PMID 21078976, 21047769, 23861444, 22806311
